Reaction: Triacylglycerol (16:1(9Z)/16:1(9Z)/16:1(9Z)) + acyl carrier protein = 1,2-Diacyl-sn-glycerol (dihexadec-9-enoyl, n-C16:1) + Cis-hexadec-9-enoyl-[acyl-carrier protein] (n-C16:1)
Not balanced or not checked.

The same reaction in each source database:
- BiGG: Acyl carrier protein + Triacylglycerol (16:1(9Z)/16:1(9Z)/16:1(9Z)) = Cis-hexadec-9-enoyl-[acyl-carrier protein] (n-C16:1) + 1,2-Diacyl-sn-glycerol (dihexadec-9-enoyl, n-C16:1)

Names: Acyl-ACP: diacylglycerol acyltransferase (16:1(9Z)/16:1(9Z)/16:1(9Z))

Source identifiers: BiGG AACPDAGAT_HDE_HDE_HDE_h
MetaNetX MNXR154163
